Organism: Rattus norvegicus (Rat)

Member: ATP-binding cassette sub-family D member 3, gene Abcd3, UniProt P16970, EC 3.1.2.-, 7.6.2.-
  a long-chain fatty acyl-CoA + H2O => a long-chain fatty acid + CoA + H(+) [RHEA:67680]
  a long-chain fatty acid(in) + ATP + H2O => a long-chain fatty acid(out) + ADP + phosphate + H(+) [RHEA:67684]
  a very long-chain fatty acyl-CoA + H2O => a very long-chain fatty acid + CoA + H(+) [RHEA:67072]
  a very long-chain fatty acid(in) + ATP + H2O => a very long-chain fatty acid(out) + ADP + phosphate + H(+) [RHEA:67080]
  phytanoyl-CoA + H2O => 3,7,11,15-tetramethylhexadecanoate + CoA + H(+) [RHEA:40419]
  3,7,11,15-tetramethylhexadecanoate(in) + ATP + H2O => 3,7,11,15-tetramethylhexadecanoate(out) + ADP + phosphate + H(+) [RHEA:86875]
  pristanoyl-CoA + H2O => 2,6,10,14-tetramethylpentadecanoate + CoA + H(+) [RHEA:40415]
  2,6,10,14-tetramethylpentadecanoate(in) + ATP + H2O => 2,6,10,14-tetramethylpentadecanoate(out) + ADP + phosphate + H(+) [RHEA:67688]
  hexadecanedioyl-CoA + H2O => hexadecanedioate + CoA + H(+) [RHEA:67696]
  hexadecanedioate(in) + ATP + H2O = hexadecanedioate(out) + ADP + phosphate + H(+) [RHEA:67692]
  (5Z,8Z,11Z,14Z,17Z)-eicosapentaenoyl-CoA + H2O => (5Z,8Z,11Z,14Z,17Z)-eicosapentaenoate + CoA + H(+) [RHEA:67712]
  (5Z,8Z,11Z,14Z,17Z)-eicosapentaenoate(in) + ATP + H2O => (5Z,8Z,11Z,14Z,17Z)-eicosapentaenoate(out) + ADP + phosphate + H(+) [RHEA:67708]
  (4Z,7Z,10Z,13Z,16Z,19Z)-docosahexaenoyl-CoA + H2O => (4Z,7Z,10Z,13Z,16Z,19Z)-docosahexaenoate + CoA + H(+) [RHEA:67700]
  (4Z,7Z,10Z,13Z,16Z,19Z)-docosahexaenoate(in) + ATP + H2O => (4Z,7Z,10Z,13Z,16Z,19Z)-docosahexaenoate(out) + ADP + phosphate + H(+) [RHEA:67704]
  docosanoate + CoA + H(+) => docosanoyl-CoA + H2O [RHEA:40783]
  docosanoate(in) + ATP + H2O => docosanoate(out) + ADP + phosphate + H(+) [RHEA:67092]
  tetracosanoyl-CoA + H2O => tetracosanoate + CoA + H(+) [RHEA:40787]
  tetracosanoate(in) + ATP + H2O => tetracosanoate(out) + ADP + phosphate + H(+) [RHEA:67088]
  hexacosanoyl-CoA + H2O => hexacosanoate + CoA + H(+) [RHEA:40791]
  hexacosanoate(in) + ATP + H2O => hexacosanoate(out) + ADP + phosphate + H(+) [RHEA:67084]
  Location: Peroxisome membrane; Multi-pass membrane protein
  Evidence for the pathway: by similarity

Pathway: branched-chain fatty acid metabolism (lipid metabolism) in Rattus norvegicus (Rat).
